Thermodynamics of the reactions of 6-phosphofructokinase (EC 2.7.1.11), NIST TECRDB

ATP(aq) + D-fructose 6-phosphate(aq) = ADP(aq) + D-fructose 1,6-bisphosphate(aq)
  Bvhme H.-J.; Schellenberger W.; Hofmann E.; Acta Biol. Med. Germ.; 34 15 (1975). Method: calorimetry. Buffer: Tris (0.1 mol dm-3) + HCl.
  - ΔH -84.2 kJ/mol, T 298.15 K, pH 7.0
  - ΔH -70.4 kJ/mol, T 298.15 K, pH 8.0
  - ΔH -77.4 kJ/mol, T 303.15 K, pH 7.0
  - ΔH -67.3 kJ/mol, T 303.15 K, pH 8.0
  - ΔH -72.9 kJ/mol, T 310.15 K, pH 7.0
  - ΔH -60.4 kJ/mol, T 310.15 K, pH 8.0
  - K' 2900, T 303.15 K, pH 8, rating C
  - K' 800, T 298.15 K, pH 7, rating C
  - K' 1000, T 303.15 K, pH 7, rating C
  - K' 2700, T 310.15 K, pH 7, rating C
  - K' 4800, T 310.15 K, pH 8, rating C
  - K' 2800, T 298.15 K, pH 8, rating C
ATP(aq) + D-fructose 6-phosphate(aq) = ADP(aq) + D-fructose 1,6-bisphosphate(aq)
  Redman-Furey N.L.; "Biochemical Thermodynamics and Analytical Enthalpimetry"; Thesis Pennsylvania State University (1982). Method: calorimetry. Buffer: (NH3 + NH4Cl) glycylglycine Taps and Tris + glycylglycine (0.1 mol dm-3).
  - ΔH -53.0 kJ/mol, T 298.15 K, pH 9.0
ATP(aq) + D-fructose 6-phosphate(aq) = ADP(aq) + D-fructose 1,6-bisphosphate(aq)
  Redman-Furey N.L.; "Biochemical Thermodynamics and Analytical Enthalpimetry"; Thesis Pennsylvania State University (1982). Method: calorimetry. Buffer: (NH3 + NH4Cl) glycylglycine Taps and Tris + (NH3 + NH4Cl) (0.1 mol dm-3).
  - ΔH -61.2 kJ/mol, T 298.15 K, pH 9.0
ATP(aq) + D-fructose 6-phosphate(aq) = ADP(aq) + D-fructose 1,6-bisphosphate(aq)
  Redman-Furey N.L.; "Biochemical Thermodynamics and Analytical Enthalpimetry"; Thesis Pennsylvania State University (1982). Method: calorimetry. Buffer: (NH3 + NH4Cl) glycylglycine Taps and Tris + Taps (0.1 mol dm-3).
  - ΔH -50.3 kJ/mol, T 298.15 K, pH 9.0
ATP(aq) + D-fructose 6-phosphate(aq) = ADP(aq) + D-fructose 1,6-bisphosphate(aq)
  Redman-Furey N.L.; "Biochemical Thermodynamics and Analytical Enthalpimetry"; Thesis Pennsylvania State University (1982). Method: calorimetry. Buffer: (NH3 + NH4Cl) glycylglycine Taps and Tris + Tris (0.1 mol dm-3).
  - ΔH -56.7 kJ/mol, T 298.15 K, pH 9.0
ATP(aq) + D-fructose 6-phosphate(aq) = ADP(aq) + D-fructose 1,6-bisphosphate(aq)
  Rao G.S.J.; Harris B.G.; Cook P.F.; J. Biol. Chem.; 262 14074 (1987). Method: enzymatic assay and spectrophotometry. Buffer: {imidazole (0.10 mol dm-3) + HCl} and {Tris (0.10 mol dm-3) + HCl}.
  - K' 150, T 303.15 K, pH 6.8, rating B
  - K' 2900, T 303.15 K, pH 8, rating B
ATP(aq) + D-fructose 6-phosphate(aq) = ADP(aq) + D-fructose 1,6-bisphosphate(aq)
  Hanson R.L.; Rudolph F.B.; Lardy H.A.; J. Biol. Chem.; 248 7852 (1973). Method: enzymatic assay; spectrophotometry. Buffer: Tris (0.033 mol dm-3) + HCl.
  - K' 2290, T 303.15 K, pH 8, rating A